Ethyl chloride (USP)
KEGG drug D04088

[Properties]
Formula: C2H5Cl
Exact mass: 64.0080
Mol weight: 64.51

[Efficacy]
Anesthetic (topical)

[Class]
Neuropsychiatric agent
DG02030  Anesthetics
DG01675  Local anesthetic

[Classification]
Anatomical Therapeutic Chemical (ATC) classification > N NERVOUS SYSTEM > N01 ANESTHETICS > N01B ANESTHETICS, LOCAL > N01BX Other local anesthetics > N01BX01 Ethyl chloride
Drug groups > Neuropsychiatric agent > DG02030  Anesthetics > DG01675  Local anesthetic

[Comment]
Same as: C18248
ATC code: N01BX01

[Cross-references]
CAS: 75-00-3
PubChem: 47206042
ChEBI: 47554
LigandBox: D04088
NIKKAJI: J2.386H
